Organism: Homo sapiens
Source: CORUM
Cell line: human neuroblastoma SH-SY5Y cell lysate; in vitro, human brain cDNA library
Purification: two hybrid; coimmunoprecipitation; pull down; flag tag
Reference: PMID 14734556

Subunits (3):
- DMAP1 (DNA methyltransferase 1 associated protein 1): DNA methyltransferase 1-associated protein 1
- DNMT1 (DNA methyltransferase 1): DNA (cytosine-5)-methyltransferase 1
- RGS6 (regulator of G protein signaling 6): Regulator of G-protein signaling 6

Complex: DMAP1-DNMT1-RGS6 complex
RGS6 interacts with DMAP1 and DNMT1 and inhibits DMAP1 transcriptional repressor activity (PMID: 14734556).
Functions: DNA (cytosine-5-)-methyltransferase activity; regulation of DNA-templated transcription; regulation of G protein-coupled receptor signaling pathway; regulation of RNA biosynthetic process
Drugs: The two DNMT inhibitors azacitidine (5-Aza) and decitabine are hypomethylating agents (HMAs) currently approved for clinical use (PMID: 29301553). They are the most commonly used nucleoside agents in cancer. After cellular uptake, the first limiting step is the ATP-dependent phosphorylation of nucleosides to form monophosphorylated nucleotides. These monophosphorylated nucleotides are incorporated into DNA in the place of cytosine. Then, DNMTs recognize the azacytosine-guanine dinucleotide and catalyze the methylation reaction by forming a covalent bond with the cytosine ring. The covalent complex at C6 cannot be resolved through b-elimination, because of the presence of a nitrogen atom at position 5. Covalently trapped DNMTs are degraded, resulting in the depletion of cellular DNMTs (PMID: 34452630). Zebularine is a DNMT1-specific mechanistic inhibitor (PMID: 17085482).
